# selenophosphate:O-phospho-L-seryl-tRNA(Sec) selenium transferase
KEGG reaction R08224

## Equation
O-Phosphoseryl-tRNA(Sec) + Selenophosphoric acid + H2O <=> L-Selenocysteinyl-tRNA(Sec) + 2 Orthophosphate

## Compounds
* H2O (C00001, H2O)
* Orthophosphate (C00009, H3PO4)
* Selenophosphoric acid (C05172, H3PO3Se)
* L-Selenocysteinyl-tRNA(Sec) (C06482, C13H22NO11PSeR2(C5H8O6PR)n)
* O-Phosphoseryl-tRNA(Sec) (C16638, C13H23NO15P2R2(C5H8O6PR)n)

## Substrate-product pairs
* Selenophosphoric acid / L-Selenocysteinyl-tRNA(Sec) (RC02965)
* L-Selenocysteinyl-tRNA(Sec) / O-Phosphoseryl-tRNA(Sec) (RC02966)

## Pathways
* Selenocompound metabolism (map00450)
* Aminoacyl-tRNA biosynthesis (map00970)
* Metabolic pathways (map01100)

## Enzymes
* O-phospho-L-seryl-tRNASec:L-selenocysteinyl-tRNA synthase (EC 2.9.1.2)

## Orthologs
* O-phospho-L-seryl-tRNASec:L-selenocysteinyl-tRNA synthase (SEPSECS, K03341): human SEPSECS

## Comment
* O-Phosphoseryl-tRNA:selenocysteinyl-tRNA synthase
* multi-step reaction

## Cross-references
* RHEA: 25044
